IL17A+IL17F
Organism: Homo sapiens

Receptors in cell-cell communication lists:
- IL17RA+IL17RC: listed by CellChatDB (via LIANA), CellChatDB v2, CellPhoneDB (via LIANA), CellPhoneDB v5, LIANA consensus, OmniPath ligrecextra; IL17 signalling; secreted signaling; Signaling by Interleukin; ligand-receptor; PMID 24813051